Organism: Homo sapiens
Category: Metabolite Pathway / Drug Action

## Summary
Racepinephrine is a bronchodilator used to treat asthma. It can be found under the brand name Asthmanefrin and is orally inhaled to act on both alpha and beta adrenergic receptors. This drug has a rapid onset and short duration and acts as a smooth muscle relaxant and constrictor in different tissues. It is a beta-2 adrenergic receptor agonist which allows for the activation of adenylyl cyclase to relax the smooth muscle of the lungs, and it is also an alpha-1 adrenergic receptor agonist which causes smooth muscle constriction of arterioles. Constricting the pre capillary arterioles reduces the hydrostatic pressure and consequently bronchial mucosal edema. Racepinephrine is a racemic mixture consisting of d-Epinephrine and l-Epinephrine enantiomers. Epinephrine is a non-selective α- and β-adrenergic receptor agonist. Epinephrine also activates alpha 1A adrenergic receptors in blood vessels. Alpha 1A adrenergic receptor is coupled to Gq signaling pathway, therefore, activation of alpha 1A receptors leads to activation of protein kinase C and opening of IP3 receptors on the endoplasmic reticulum which increases intracellular calcium. Calcium is necessary for muscle contraction; thus, administration of epinephrine minimizes the vasodilation and increased the vascular permeability that occurs during anaphylaxis. Side effects of using racepinephrine may include blurred vision, chest pain, and difficulty speaking.

## Proteins
Protein kinase C alpha type (PRKCA, P17252); Voltage-dependent P/Q-type calcium channel subunit alpha-1A (CACNA1A, O00555); Voltage-dependent L-type calcium channel subunit beta-1 (CACNB1, Q02641); Voltage-dependent calcium channel subunit alpha-2/delta-2 (CACNA2D2, Q9NY47); Inositol 1,4,5-trisphosphate receptor type 1 (ITPR1, Q14643); Myosin light chain kinase, smooth muscle (MYLK, Q15746); Alpha-1A adrenergic receptor (ADRA1A, P35348); Myosin light chain 3 (MYL3, P08590); Calmodulin-1 (CALM1, P0DP23); Phospholipase; Calmodulin; Kinase

## Genes in the diagram
GNAQ, PLCB1, PPP1CB

## Compounds and other labels in the diagram
Activation; Adenosine triphosphate; Calcium; diacylglycerol; Epinephrine; Inositol 1,4,5-trisphosphate; Magnesium; Manganese; Phosphatidylinositol 4,5-bisphosphate; Protein

## References
PMID 29126136, PMID 12648290, PMID 7767427, PMID 3417683, PMID 3357795, PMID 2789520, PMID 10198165, PMID 8575746, PMID 9160829, PMID 6385987, PMID 7925473, PMID 12508121, PMID 11118617, PMID 10760467, PMID 9628581, PMID 7945203

Pathway: Racepinephrine A1-Adrenergic Vasoconstriction Action Pathway (SMP0126496, PW128095)